[ribulose-bisphosphate carboxylase]/[fructose-bisphosphate aldolase]-lysine N-methyltransferase
KEGG ortholog K00592
Symbol: RBCMT
EC: 2.1.1.127, 2.1.1.259

[Reactions catalysed]
* 3 S-Adenosyl-L-methionine + [Ribulose-1,5-bisphosphate carboxylase]-L-lysine + H+ <=> 3 S-Adenosyl-L-homocysteine + [Ribulose-1,5-bisphosphate carboxylase]-N6,N6,N6-trimethyl-L-lysine (R05179)

[Functional classification]
* KEGG Orthology (KO) > Not Included in Pathway or Brite > Unclassified: metabolism > Enzymes with EC numbers
* Enzymes > 2. Transferases > 2.1  Transferring one-carbon groups > 2.1.1  Methyltransferases > 2.1.1.127  [ribulose-bisphosphate carboxylase]-lysine N-methyltransferase
* Enzymes > 2. Transferases > 2.1  Transferring one-carbon groups > 2.1.1  Methyltransferases > 2.1.1.259  [fructose-bisphosphate aldolase]-lysine N-methyltransferase

[Genes in model organisms]
* Arabidopsis thaliana (thale cress): LSMT-L
* Oryza sativa japonica (Japanese rice): 9266797

[Cross-references]
* GO: 0030785

[References]
* Mininno M et al. Characterization of chloroplastic fructose 1,6-bisphosphate aldolases as lysine-methylated proteins in plants. J Biol Chem 287:21034-44 (2012) doi:10.1074/jbc.M112.359976
* Ying Z et al. Organization and characterization of the ribulose-1,5-bisphosphate carboxylase/oxygenase large subunit epsilon N-methyltransferase gene in tobacco. Plant Mol Biol 32:663-71 (1996) PMID:8980518
